MNXR163952: reaction in the MetaNetX namespace

Reaction: a 3-hydroxymeromycolyl-[acp] with a chain length between 24 and 45 = a trans-Delta2-meromycolyl-[acp] with a chain length between 24 and 45 + H2O
Mass and charge balanced.
Compounds:
- a 3-hydroxymeromycolyl-[acp] with a chain length between 24 and 45 (MNXM743755; metacycM:3-OH-Meromycolyl-ACP-24-to-45), C38H70N3O10PS*3, charge -1, SMILES [*]CCCCCCCCCCCCCCCCCCCCC[C@@H](O)CC(=O)SCCNC(=O)CCNC(=O)[C@H](O)C(C)(C)COP(=O)([O-])OC[C@H](N[*])C([*])=O
- a trans-Delta2-meromycolyl-[acp] with a chain length between 24 and 45 (MNXM744055; metacycM:Trans-Delta2-meromycolyl-ACP-24-to-45), C38H68N3O9PS*3, charge -1, SMILES [*]CCCCCCCCCCCCCCCCCCCCC/C=C/C(=O)SCCNC(=O)CCNC(=O)[C@H](O)C(C)(C)COP(=O)([O-])OC[C@H](N[*])C([*])=O
- H2O (WATER; mnx:WATER), H2O, charge 0, SMILES [H]O[H]
EC numbers: 4.2.1.M1

The same reaction in each source database:
- MetaCyc RXN-18472: a 3-hydroxymeromycolyl-[acp] with a chain length between 24 and 45 => a trans-Delta2-meromycolyl-[acp] with a chain length between 24 and 45 + H2O
